Regulon: sigB regulon
Species: Streptomyces coelicolor A3(2)
Database: Abasy Atlas
Regulator gene: SCO0600

Activated targets (14):
- SCO0666, catalase: strong evidence
- SCO7339: weak evidence
- SCO7277, regulator protein: weak evidence
- SCO7289: weak evidence
- sigH (SCO5243), RNA polymerase sigma factor: weak evidence
- sigI (SCO3068): weak evidence
- SCO7314, RNA polymerase sigma factor: weak evidence
- hrdD (SCO3202), RNA polymerase principal sigma factor: weak evidence
- SCO7325, anti-sigma factor antagonist: weak evidence
- SCO2372: weak evidence
- trxC (SCO0885), thioredoxin: weak evidence
- mshC (SCO1663): weak evidence
- mshA (SCO4204), glycosyltransferase: weak evidence
- SCO7278, RNA polymerase sigma factor: weak evidence

Repressed targets (2):
- sigB (SCO0600), RNA polymerase sigma factor sig8: strong evidence
- actII-4 (SCO5085), actinorhodin cluster activator protein: weak evidence
